MNXR172966: reaction in the MetaNetX namespace

Reaction: Prostaglandin D synthase + 9-cis-retinoate = Enzyme-ligand complex
Not balanced or not checked.
Compounds:
- Prostaglandin D synthase (MNXM1100240; sabiorkM:31300)
- 9-cis-retinoate (MNXM1364383; chebi:78630), C20H27O2, charge -1, SMILES CC1=C(/C=C/C(C)=C\C=C\C(C)=C\C(=O)[O-])C(C)(C)CCC1
- Enzyme-ligand complex (MNXM162296; sabiorkM:29030)

The same reaction in each source database:
- SABIO-RK 15198: 9-cis-Retinoic acid + Prostaglandin D synthase = Enzyme-ligand complex
